Reaction: 2 PMF [side 1] + H(+) [side 1] + menaquinone-6 [side 1] + NADPH [side 1] = 2 PMF [side 2] + NADP(+) [side 1] + menaquinol-6 [side 1]
Mass and charge balanced. Transport between compartments.
Compounds:
- PMF (MNXM01; mnx:PMF), H, charge 1, SMILES [H+]
- H(+) (MNXM1; mnx:PROTON), H, charge 1, SMILES [H+]
- menaquinone-6 (MNXM727389; metacycM:CPD-9724), C41H56O2, charge 0, SMILES CC(C)=CCC/C(C)=C/CC/C(C)=C/CC/C(C)=C/CC/C(C)=C/CC/C(C)=C/CC1=C(C)C(=O)C2=C(C=CC=C2)C1=O
- NADPH (MNXM738702; chebi:57783), C21H26N7O17P3, charge -4, SMILES NC(=O)C1=CN([C@@H]2O[C@H](COP(=O)([O-])OP(=O)([O-])OC[C@H]3O[C@@H](N4C=NC5=C4N=CN=C5N)[C@H](OP(=O)([O-])[O-])[C@@H]3O)[C@@H](O)[C@H]2O)C=CC1
- NADP(+) (MNXM5; chebi:58349), C21H25N7O17P3, charge -3, SMILES NC(=O)C1=CC=C[N+]([C@@H]2O[C@H](COP(=O)([O-])OP(=O)([O-])OC[C@H]3O[C@@H](N4C=NC5=C4N=CN=C5N)[C@H](OP(=O)([O-])[O-])[C@@H]3O)[C@@H](O)[C@H]2O)=C1
- menaquinol-6 (MNXM7517; chebi:84536), C41H58O2, charge 0, SMILES CC(C)=CCC/C(C)=C/CC/C(C)=C/CC/C(C)=C/CC/C(C)=C/CC/C(C)=C/CC1=C(C)C(O)=C2C=CC=CC2=C1O

The same reaction in each source database:
- ModelSEED: NADPH [inside] + 3 H+ [inside] + Menaquinone6 [inside] = NADP [inside] + 2 H+ [outside] + Menaquinol6 [inside]

Names: NDH_1; NADHdehydrogenase-menaquinone(complexI)

Source identifiers: ModelSEED rxn10910
MetaNetX MNXR145770
